CBLB
Organism: Homo sapiens
Modification: ubiquitination
Protein name: E3 ubiquitin-protein ligase CBL-B

Substrates and sites (the sources may list a subunit or partner of the modifying enzyme):
STAT6: Lys108 [SIGNOR; PMID 24508458]; Lys398 [SIGNOR; PMID 24508458]